PIK3CG: pathway-derived functional interactions
Reactome functional interaction network. Organism: Homo sapiens.

PIK3CG acts on [catalysis] AKT1, AKT2.
PIK3CG is acted on by [activation, same complex, shared input] ICOS.
PIK3CG is acted on by [activation] ICOSLG, IL1RAP, IL1RL1, IL33, IRAK1, IRAK4, MYD88, TRAF6.
PIK3CG is acted on by [catalysis, same complex, shared input] CD80.
PIK3CG is acted on by [catalysis] PTK2, PTK2B, RIPK1, TRADD, TRAF2.
PIK3CG is acted on by [expression control] BATF, FOSL2, HNF4A.
PIK3CG is functionally linked, without direction, to [same complex, shared input] CBL, CD19, CD28, CD86, EPO, EPOR, FYN, GAB1, GNB1, GNG2, IRS2, JAK2, LCK, LYN.
PIK3CG is functionally linked, without direction, to [same complex] PIK3R5, PIK3R6.
PIK3CG is inhibited by (-) [inhibition] PTEN.